Reaction: Homogentisate + Oxygen <=> Gentisate aldehyde + CO2 + H2O
KEGG reaction R02520

## Equation
Homogentisate + Oxygen <=> Gentisate aldehyde + CO2 + H2O

## Compounds
H2O (C00001, H2O)
Oxygen (C00007, O2)
CO2 (C00011, CO2)
Homogentisate (C00544, C8H8O4)
Gentisate aldehyde (C05585, C7H6O3)

## Substrate-product pairs
Homogentisate / Gentisate aldehyde (RC00198)

## Pathways
Tyrosine metabolism (map00350)
Metabolic pathways (map01100)
Microbial metabolism in diverse environments (map01120)

## Enzymes
(EC 1.13.12.-)
